Preparation of Structural Analogues of the Beta-Lactam Antibiotic Sulfazecin by Application of Mutasynthetic Methods to (B) the Native Sulfazecin Biosynthetic Pathway
l-2,3-Diaminopropionate
Binding Mode
of the SulM Adenylation Domain Limits Engineering Monobactam Analogue
Biosynthesis with Larger Substrates. Lukas Kahlert, et al. JACS Au. 2025 Apr 28;5(4). PMC12042044, S1

Biosynthetic domains are represented as A, adenylation; PCP, peptidyl carrier protein; C, condensation; E, epimerization; TE, thioesterase; and AKN, adenylyl sulfate kinase

Text mining of the figure suggests these Homo sapiens genes: EIF1, BMP1, PRCP, PGPEP1, C2, GPR162, C3, REG3A, ASAP2, MRPS30, PAPOLA, PDAP1, TUSC2, ASAP1
